Class: G protein-coupled receptor

Ligands:
Endogenous: CX3CL1 [CX3CL1] (agonist, full agonist, selective; pIC50 8.9; human; PMID 14607932)
[125I]CX3CL1 (human) (agonist, full agonist; pKd 9.7; human; PMID 26656484)
rugocrixan (allosteric modulator, antagonist; pKi 8.1; human; PMID 26656484)
AZD0233 (antagonist; pEC50 7.0; human)
AZD0233 (antagonist; pIC50 7.3; human)
JMS-17-2 (antagonist; pIC50 9.5; human; PMID 27001765)

Target: CX3CR1
Family: Chemokine receptors
Genes: human CX3CR1; mouse Cx3cr1; rat Cx3cr1